L-lysine:beta-alanine ligase (ADP-forming)
KEGG reaction R00910

## Equation
ATP + L-Lysine + beta-Alanine <=> ADP + Orthophosphate + beta-Alanyl-L-lysine

## Compounds
- ATP (C00002, C10H16N5O13P3)
- ADP (C00008, C10H15N5O10P2)
- Orthophosphate (C00009, H3PO4)
- L-Lysine (C00047, C6H14N2O2)
- beta-Alanine (C00099, C3H7NO2)
- beta-Alanyl-L-lysine (C05341, C9H19N3O3)

## Substrate-product pairs
- ATP / ADP (RC00002)
- L-Lysine / beta-Alanyl-L-lysine (RC00064)
- beta-Alanine / beta-Alanyl-L-lysine (RC00090)

## Pathways
- beta-Alanine metabolism (map00410)
- Metabolic pathways (map01100)

## Enzymes
- carnosine synthase (EC 6.3.2.11)

## Orthologs
- carnosine synthase (CRNS1, ATPGD1, K14755): human CARNS1

## Cross-references
- RHEA: 59587
